A human signalling or metabolic network element (an asterisk marks a variant)

[Definition]
(EspG,EspG2) -| ARF1

[Steps]
(1) (EspG,EspG2) (espG, espG2) inhibits ARF1.

[Perturbants]
K12785 (EspG)  espG; LEE-encoded effector EspG
K12809 (EspG2)  espG2; T3SS secreted effector EspG-like protein

[Genes]
ARF1; ADP ribosylation factor 1 (GeneID 375)

Name of this network: Escherichia EspG to ARNO-ARF-ACTB/G signaling pathway
KEGG network element N01085, Homo sapiens
Type: Pathogen

[Network maps]
Pathogenic Escherichia coli (nt06180)

[Pathways]
Pathogenic Escherichia coli infection (hsa05130)

[Diseases]
Enterohemorrhagic Escherichia coli (EHEC) infection (H00277)
Enteropathogenic Escherichia coli (EPEC) infection (H00278)

[References]
Humphreys D et al. Inhibition of WAVE Regulatory Complex Activation by a Bacterial Virulence Effector Counteracts Pathogen Phagocytosis. Cell Rep 17:697-707 (2016) doi:10.1016/j.celrep.2016.09.039
Van Acker T et al. The Small GTPase Arf6: An Overview of Its Mechanisms of Action and of Its Role in Host(-)Pathogen Interactions and Innate Immunity. Int J Mol Sci 20:E2209 (2019) doi:10.3390/ijms20092209
